MNXR182576: dihydroorotate dehydrogenase

Reaction: 2-methyl-6-phytyl-1,4-benzene-1,4-diol (MNXM1369058) + orotate (MNXM235) = (S)-dihydroorotate (MNXM252) + delta-tocopherol (MNXM5121)
Not balanced or not checked.
EC numbers: 1.3.5.2 (dihydroorotate dehydrogenase (quinone))

The same reaction in each source database:
- ModelSEED rxn38872 (dihydroorotate dehydrogenase; DIHYDROOROTATE-DEHYDROGENASE-RXN.w.chlamyexp.DELTA-TOCOPHEROL_MPBQ): S-Dihydroorotate + delta-Tocopherol = 2 H+ + Orotate + 2-Methyl-6-phytylquinol
